# Sirt1 (sirtuin 1)

Organism: Mus musculus
Source: PhosphoSitePlus regulatory sites

Modified sites with a known effect (8):
- S46 phosphorylation: DGPGLGRsPGEPSAA | function: protein degradation; ubiquitination | PMID 21540183
- S154 phosphorylation: NGFHSCEsDDDDRTS | function: enzymatic activity, induced | process: apoptosis, inhibited; transcription, induced | note: ERb expression, reduced S154 phosphorylation in aging mouse leads to reduced ERB expression ; deacetylates p53 K382 and NFkB-p65 | PMID 19680552; 27470296
- S164 phosphorylation: DDRTSHAsSSDWTPR | function: intracellular localization; enzymatic activity, inhibited | note: inhibits its nuclear localization, inhibits fatty acid oxidation and promotes fatty liver | PMID 28533219
- S434 phosphorylation: LLIVIGSsLKVRPVA | domain SIR2 | function: enzymatic activity, induced | process: transcription, induced; signaling pathway regulation | note: cAMP/PKA Pathway; lipid metabolism and fatty acid oxidation | PMID 22195961
- T522 phosphorylation: HLSELPPtPLHISED | function: molecular association, regulation; acetylation; enzymatic activity, induced | process: cell differentiation, inhibited; apoptosis, altered | protein binding: p53 (disrupted) | note: promotes cell survival; hepatic fatty acid oxidation | PMID 20167603; 28364022
- S649 phosphorylation: FHGAEVYsDSEDDVL | function: enzymatic activity, induced | process: apoptosis, inhibited | note: deacetylates p53 K382 and NFkB-p65 | PMID 19680552
- S651 phosphorylation: GAEVYSDsEDDVLSS | function: enzymatic activity, induced | process: apoptosis, inhibited | note: deacetylates p53 K382 and NFkB-p65 | PMID 19680552
- S683 phosphorylation: EEPLEDEsEIEEFYN | function: enzymatic activity, induced | process: apoptosis, inhibited | note: deacetylates p53 K382 and NFkB-p65 | PMID 19680552

Protein type: Apoptosis; DEACETYLASE; Deacetylase; EC 3.5.1.-; Nuclear receptor co-regulator
UniProt: Q923E4
